Curated chemical-gene interactions, Comparative Toxicogenomics Database
Organism: Rattus norvegicus

Interactions in context:
- ABCC2 protein affects the transport of the compound (PMID 15967123)

Compound: 1,4,7-tris(carboxymethyl)-1,4,7,10-tetraazacyclododecane (MeSH C436944)
